# TRIM26
Organism: Homo sapiens
Identifier: Q12899
Protein name: Tripartite motif-containing protein 26

Regulation collected from pathway and interaction resources:
1. BIRC6+RPS27A complex activates TRIM26 [SIGNOR; PMID 34199813]
2. BIRC6+UBA52 complex activates TRIM26 [SIGNOR; PMID 34199813]
3. BIRC6+UBB complex activates TRIM26 [SIGNOR; PMID 34199813]
4. BIRC6+UBC complex activates TRIM26 [SIGNOR; PMID 34199813]
5. RPS27A+UBE2A complex activates TRIM26 [SIGNOR; PMID 34199813]
6. RPS27A+UBE2B complex activates TRIM26 [SIGNOR; PMID 34199813]
7. RPS27A+UBE2C complex activates TRIM26 [SIGNOR; PMID 34199813]
8. RPS27A+UBE2D1 complex activates TRIM26 [SIGNOR; PMID 34199813]
9. RPS27A+UBE2D2 complex activates TRIM26 [SIGNOR; PMID 34199813]
10. RPS27A+UBE2D3 complex activates TRIM26 [SIGNOR; PMID 34199813]
11. RPS27A+UBE2D4 complex activates TRIM26 [SIGNOR; PMID 34199813]
12. RPS27A+UBE2E1 complex activates TRIM26 [SIGNOR; PMID 34199813]
13. RPS27A+UBE2E2 complex activates TRIM26 [SIGNOR; PMID 34199813]
14. RPS27A+UBE2E3 complex activates TRIM26 [SIGNOR; PMID 34199813]
15. RPS27A+UBE2G1 complex activates TRIM26 [SIGNOR; PMID 34199813]
16. RPS27A+UBE2G2 complex activates TRIM26 [SIGNOR; PMID 34199813]
17. RPS27A+UBE2H complex activates TRIM26 [SIGNOR; PMID 34199813]
18. RPS27A+UBE2I complex activates TRIM26 [SIGNOR; PMID 34199813]
19. RPS27A+UBE2J1 complex activates TRIM26 [SIGNOR; PMID 34199813]
20. RPS27A+UBE2J2 complex activates TRIM26 [SIGNOR; PMID 34199813]
21. RPS27A+UBE2K complex activates TRIM26 [SIGNOR; PMID 34199813]
22. RPS27A+UBE2L3 complex activates TRIM26 [SIGNOR; PMID 34199813]
23. RPS27A+UBE2L5 complex activates TRIM26 [SIGNOR; PMID 34199813]
24. RPS27A+UBE2L6 complex activates TRIM26 [SIGNOR; PMID 34199813]
25. RPS27A+UBE2M complex activates TRIM26 [SIGNOR; PMID 34199813]
26. RPS27A+UBE2N complex activates TRIM26 [SIGNOR; PMID 34199813]
27. RPS27A+UBE2NL complex activates TRIM26 [SIGNOR; PMID 34199813]
28. RPS27A+UBE2Q1 complex activates TRIM26 [SIGNOR; PMID 34199813]
29. RPS27A+UBE2Q2 complex activates TRIM26 [SIGNOR; PMID 34199813]
30. RPS27A+UBE2R2 complex activates TRIM26 [SIGNOR; PMID 34199813]
31. RPS27A+UBE2S complex activates TRIM26 [SIGNOR; PMID 34199813]
32. RPS27A+UBE2T complex activates TRIM26 [SIGNOR; PMID 34199813]
33. RPS27A+UBE2U complex activates TRIM26 [SIGNOR; PMID 34199813]
34. RPS27A+UBE2V1 complex activates TRIM26 [SIGNOR; PMID 34199813]
35. RPS27A+UBE2V2 complex activates TRIM26 [SIGNOR; PMID 34199813]
36. RPS27A+UBE2W complex activates TRIM26 [SIGNOR; PMID 34199813]
37. RPS27A+UBE2Z complex activates TRIM26 [SIGNOR; PMID 34199813]
38. UBA52+UBE2A complex activates TRIM26 [SIGNOR; PMID 34199813]
39. UBA52+UBE2B complex activates TRIM26 [SIGNOR; PMID 34199813]
40. UBA52+UBE2C complex activates TRIM26 [SIGNOR; PMID 34199813]
41. UBA52+UBE2D1 complex activates TRIM26 [SIGNOR; PMID 34199813]
42. UBA52+UBE2D2 complex activates TRIM26 [SIGNOR; PMID 34199813]
43. UBA52+UBE2D3 complex activates TRIM26 [SIGNOR; PMID 34199813]
44. UBA52+UBE2D4 complex activates TRIM26 [SIGNOR; PMID 34199813]
45. UBA52+UBE2E1 complex activates TRIM26 [SIGNOR; PMID 34199813]
46. UBA52+UBE2E2 complex activates TRIM26 [SIGNOR; PMID 34199813]
47. UBA52+UBE2E3 complex activates TRIM26 [SIGNOR; PMID 34199813]
48. UBA52+UBE2G1 complex activates TRIM26 [SIGNOR; PMID 34199813]
49. UBA52+UBE2G2 complex activates TRIM26 [SIGNOR; PMID 34199813]
50. UBA52+UBE2H complex activates TRIM26 [SIGNOR; PMID 34199813]
51. UBA52+UBE2I complex activates TRIM26 [SIGNOR; PMID 34199813]
52. UBA52+UBE2J1 complex activates TRIM26 [SIGNOR; PMID 34199813]
53. UBA52+UBE2J2 complex activates TRIM26 [SIGNOR; PMID 34199813]
54. UBA52+UBE2K complex activates TRIM26 [SIGNOR; PMID 34199813]
55. UBA52+UBE2L3 complex activates TRIM26 [SIGNOR; PMID 34199813]
56. UBA52+UBE2L5 complex activates TRIM26 [SIGNOR; PMID 34199813]
57. UBA52+UBE2L6 complex activates TRIM26 [SIGNOR; PMID 34199813]
58. UBA52+UBE2M complex activates TRIM26 [SIGNOR; PMID 34199813]
59. UBA52+UBE2N complex activates TRIM26 [SIGNOR; PMID 34199813]
60. UBA52+UBE2NL complex activates TRIM26 [SIGNOR; PMID 34199813]
61. UBA52+UBE2Q1 complex activates TRIM26 [SIGNOR; PMID 34199813]
62. UBA52+UBE2Q2 complex activates TRIM26 [SIGNOR; PMID 34199813]
63. UBA52+UBE2R2 complex activates TRIM26 [SIGNOR; PMID 34199813]
64. UBA52+UBE2S complex activates TRIM26 [SIGNOR; PMID 34199813]
65. UBA52+UBE2T complex activates TRIM26 [SIGNOR; PMID 34199813]
66. UBA52+UBE2U complex activates TRIM26 [SIGNOR; PMID 34199813]
67. UBA52+UBE2V1 complex activates TRIM26 [SIGNOR; PMID 34199813]
68. UBA52+UBE2V2 complex activates TRIM26 [SIGNOR; PMID 34199813]
69. UBA52+UBE2W complex activates TRIM26 [SIGNOR; PMID 34199813]
70. UBA52+UBE2Z complex activates TRIM26 [SIGNOR; PMID 34199813]
71. UBB+UBE2A complex activates TRIM26 [SIGNOR; PMID 34199813]
72. UBB+UBE2B complex activates TRIM26 [SIGNOR; PMID 34199813]
73. UBB+UBE2C complex activates TRIM26 [SIGNOR; PMID 34199813]
74. UBB+UBE2D1 complex activates TRIM26 [SIGNOR; PMID 34199813]
75. UBB+UBE2D2 complex activates TRIM26 [SIGNOR; PMID 34199813]
76. UBB+UBE2D3 complex activates TRIM26 [SIGNOR; PMID 34199813]
77. UBB+UBE2D4 complex activates TRIM26 [SIGNOR; PMID 34199813]
78. UBB+UBE2E1 complex activates TRIM26 [SIGNOR; PMID 34199813]
79. UBB+UBE2E2 complex activates TRIM26 [SIGNOR; PMID 34199813]
80. UBB+UBE2E3 complex activates TRIM26 [SIGNOR; PMID 34199813]
81. UBB+UBE2G1 complex activates TRIM26 [SIGNOR; PMID 34199813]
82. UBB+UBE2G2 complex activates TRIM26 [SIGNOR; PMID 34199813]
83. UBB+UBE2H complex activates TRIM26 [SIGNOR; PMID 34199813]
84. UBB+UBE2I complex activates TRIM26 [SIGNOR; PMID 34199813]
85. UBB+UBE2J1 complex activates TRIM26 [SIGNOR; PMID 34199813]
86. UBB+UBE2J2 complex activates TRIM26 [SIGNOR; PMID 34199813]
87. UBB+UBE2K complex activates TRIM26 [SIGNOR; PMID 34199813]
88. UBB+UBE2L3 complex activates TRIM26 [SIGNOR; PMID 34199813]
89. UBB+UBE2L5 complex activates TRIM26 [SIGNOR; PMID 34199813]
90. UBB+UBE2L6 complex activates TRIM26 [SIGNOR; PMID 34199813]
91. UBB+UBE2M complex activates TRIM26 [SIGNOR; PMID 34199813]
92. UBB+UBE2N complex activates TRIM26 [SIGNOR; PMID 34199813]
93. UBB+UBE2NL complex activates TRIM26 [SIGNOR; PMID 34199813]
94. UBB+UBE2Q1 complex activates TRIM26 [SIGNOR; PMID 34199813]
95. UBB+UBE2Q2 complex activates TRIM26 [SIGNOR; PMID 34199813]
96. UBB+UBE2R2 complex activates TRIM26 [SIGNOR; PMID 34199813]
97. UBB+UBE2S complex activates TRIM26 [SIGNOR; PMID 34199813]
98. UBB+UBE2T complex activates TRIM26 [SIGNOR; PMID 34199813]
99. UBB+UBE2U complex activates TRIM26 [SIGNOR; PMID 34199813]
100. UBB+UBE2V1 complex activates TRIM26 [SIGNOR; PMID 34199813]
101. UBB+UBE2V2 complex activates TRIM26 [SIGNOR; PMID 34199813]
102. UBB+UBE2W complex activates TRIM26 [SIGNOR; PMID 34199813]
103. UBB+UBE2Z complex activates TRIM26 [SIGNOR; PMID 34199813]
104. UBC+UBE2A complex activates TRIM26 [SIGNOR; PMID 34199813]
105. UBC+UBE2B complex activates TRIM26 [SIGNOR; PMID 34199813]
106. UBC+UBE2C complex activates TRIM26 [SIGNOR; PMID 34199813]
107. UBC+UBE2D1 complex activates TRIM26 [SIGNOR; PMID 34199813]
108. UBC+UBE2D2 complex activates TRIM26 [SIGNOR; PMID 34199813]
109. UBC+UBE2D3 complex activates TRIM26 [SIGNOR; PMID 34199813]
110. UBC+UBE2D4 complex activates TRIM26 [SIGNOR; PMID 34199813]
111. UBC+UBE2E1 complex activates TRIM26 [SIGNOR; PMID 34199813]
112. UBC+UBE2E2 complex activates TRIM26 [SIGNOR; PMID 34199813]
113. UBC+UBE2E3 complex activates TRIM26 [SIGNOR; PMID 34199813]
114. UBC+UBE2G1 complex activates TRIM26 [SIGNOR; PMID 34199813]
115. UBC+UBE2G2 complex activates TRIM26 [SIGNOR; PMID 34199813]
116. UBC+UBE2H complex activates TRIM26 [SIGNOR; PMID 34199813]
117. UBC+UBE2I complex activates TRIM26 [SIGNOR; PMID 34199813]
118. UBC+UBE2J1 complex activates TRIM26 [SIGNOR; PMID 34199813]
119. UBC+UBE2J2 complex activates TRIM26 [SIGNOR; PMID 34199813]
120. UBC+UBE2K complex activates TRIM26 [SIGNOR; PMID 34199813]
121. UBC+UBE2L3 complex activates TRIM26 [SIGNOR; PMID 34199813]
122. UBC+UBE2L5 complex activates TRIM26 [SIGNOR; PMID 34199813]
123. UBC+UBE2L6 complex activates TRIM26 [SIGNOR; PMID 34199813]
124. UBC+UBE2M complex activates TRIM26 [SIGNOR; PMID 34199813]
125. UBC+UBE2N complex activates TRIM26 [SIGNOR; PMID 34199813]
126. UBC+UBE2NL complex activates TRIM26 [SIGNOR; PMID 34199813]
127. UBC+UBE2Q1 complex activates TRIM26 [SIGNOR; PMID 34199813]
128. UBC+UBE2Q2 complex activates TRIM26 [SIGNOR; PMID 34199813]
129. UBC+UBE2R2 complex activates TRIM26 [SIGNOR; PMID 34199813]
130. UBC+UBE2S complex activates TRIM26 [SIGNOR; PMID 34199813]
131. UBC+UBE2T complex activates TRIM26 [SIGNOR; PMID 34199813]
132. UBC+UBE2U complex activates TRIM26 [SIGNOR; PMID 34199813]
133. UBC+UBE2V1 complex activates TRIM26 [SIGNOR; PMID 34199813]
134. UBC+UBE2V2 complex activates TRIM26 [SIGNOR; PMID 34199813]
135. UBC+UBE2W complex activates TRIM26 [SIGNOR; PMID 34199813]
136. UBC+UBE2Z complex activates TRIM26 [SIGNOR; PMID 34199813]
137. Signalling regulators without a cited paper, each activates TRIM26: ACVR2B, CSNK1G2, DYRK2, DYRK4, NPR2, PRKCQ, PTK6, SCYL3 [Wang]
138. Binding partners, no direction known: MAGEA6 [HuRI, IntAct; PMID 21516116, 32296183]; THAP1 [HuRI, IntAct; PMID 25416956, 32296183]; TLE5 [HuRI, InnateDB; PMID 25416956]; TRIM26 [HINT, HPRD, Lit-BM-17; PMID 11331580, 26611359, 22493164]; UBE2D3 [HINT, SPIKE; PMID 34017102, 19549727]

Intercellular roles and location: intracellular